# SMN complex (GEMIN2, GEMIN3, GEMIN4, GEMIN5, SMN)

Organism: Homo sapiens
Source: CORUM
Cell line: HeLa cells; HEK293T cells
Purification: coimmunoprecipitation; fluorescence technology; mass spectrometry studies of complexes
Reference: PMID 11714716

The survival of motor neurons (SMN) protein is the product of the disease gene of spinal muscular atrophy and is found both in the cytoplasm and the nucleus, where it is concentrated in gems. SMN is part of a multiprotein complex that includes Gemin2, Gemin3, and Gemin4. The SMN complex plays an important role in the cytoplasmic assembly of small nuclear ribonucleoproteins (snRNPs) and likely other RNPs in pre-mRNA splicing and in the assembly of transcriptosomes. Here, we report the identification of an additional component of the SMN complex, a novel WD repeat protein termed Gemin5. Gemin5 binds SMN directly and is a component of the SMN complex.

Subunits (5):
- DDX20 (DEAD-box helicase 20): Probable ATP-dependent RNA helicase DDX20
- GEMIN2 (gem nuclear organelle associated protein 2): Gem-associated protein 2
- GEMIN4 (gem nuclear organelle associated protein 4): Gem-associated protein 4
- GEMIN5 (gem nuclear organelle associated protein 5): Gem-associated protein 5
- SMN1 (survival of motor neuron 1, telomeric): Survival motor neuron protein

Functions: RNA binding; nucleus; cytoplasm; monoatomic ion transport; RNA splicing; RNA biosynthetic process; protein-containing complex assembly
Disease: Spinal muscular atrophy
